peginterferon alfa-2b
Homo sapiens, Comparative Toxicogenomics Database, MeSH C417083

Interactions in context:
- [peginterferon alfa-2b co-treated with Ribavirin] affects the expression of EPO protein (PMID 15232364)
- IL6 promoter SNP results in decreased susceptibility to peginterferon alfa-2b (PMID 18458677)
- SLC6A4 promoter polymorphism promotes the reaction [IL6 promoter SNP results in decreased susceptibility to peginterferon alfa-2b] (PMID 18458677)
- SLC6A4 promoter polymorphism results in decreased susceptibility to peginterferon alfa-2b (PMID 18458677)
